sorbinil
Rattus norvegicus, Comparative Toxicogenomics Database, MeSH C026411

Sorbinil results in decreased activity of protein:
- Akr1b15 (PMID 18845131)

Interactions in context:
- sorbinil inhibits the reaction [Streptozocin results in increased expression of NGF mRNA] (PMID 9748608)
- sorbinil inhibits the reaction [Streptozocin results in increased expression of TAC1 mRNA] (PMID 9748608)

Effects on cell and tissue processes:
- sorbinil results in decreased apoptotic process, in Retina, Neurons (PMID 16306357)
- sorbinil results in decreased apoptotic process, in Retina, Capillaries, Cells (PMID 16306357)
